Gpx5, glutathione peroxidase 5 (Rattus norvegicus)
==================================================

Lipid-related gene in the LIPID MAPS Proteome Database (LMP012845). Gene ID 113919. UniProt P30710.

Alternate names: epididymal secretory glutathione peroxidase; EGLP; GPx-5; GSHPx-5; epididymis-specific glutathione peroxidase-like protein;
Map Location: 17q11
EC Number: 1.11.1.9
Summary: enzyme that catalyzes the reduction of lipid peroxides; has a role in the hydrogen peroxide scavenging system found within the epididymis [RGD, Feb 2006]
Catalytic Activity: 2 glutathione + H(2)O(2) = glutathione disulfide + 2 H(2)O.
Function: Protects cells and enzymes from oxidative damage, by catalyzing the reduction of hydrogen peroxide, lipid peroxides and organic hydroperoxide, by glutathione. May constitute a glutathione peroxidase-like protective system against peroxide damage in sperm membrane lipids.
Similarity: Belongs to the glutathione peroxidase family
Subcellular Location: Secreted.
Tissue Specificity: Epididymis.
KEGG pathways: Arachidonic acid metabolism; Glutathione metabolism; Thyroid hormone synthesis
GO function: glutathione peroxidase activity (IEA)
GO process: response to oxidative stress (IEA)
GO component: extracellular region (IEA)
Domains: Glutathione peroxidase; Glutathione peroxidase active site; Glutathione peroxidase conserved site; Thioredoxin-like fold